Relations of Homo sapiens MT1DP in Comparative Toxicogenomics Database, through Pathway Commons

MT1DP is affected by 17beta-estradiol [PMID 31614463]; O-methyleugenol [PMID 32234424]; aflatoxin B1 [PMID 27153756]; benzo[a]pyrene [PMID 27901495, 32234424]; cadmium dichloride [PMID 26314618]; fipronil [PMID 28991164]; sodium arsenite [PMID 24516582].